Possible Homo sapiens genes, matched automatically to the figure's text: APC, PC, TF, TNF, IL6, VWF, MMP9

Caption: Sequestration-induced loss of protein C receptors links coagulation, inflammation, and endothelial permeability. PAR1 activation by thrombin acts as a molecular switch, inhibiting or promoting inflammation and leakage, depending on whether there is a modifying signal from the protein C pathway. Thrombin is produced by the interaction between circulating activated factor VII (VIIa) in the plasma and tissue factor on monocytes and from endothelial tissue factor induced by IE (step 1 in both A and B). (A) Thrombin/PAR1 signaling when the protein C system is intact; 2) thrombin initiates the TM/EPCR-facilitated activation of protein C, which inhibits thrombin production upstream; 3) aPC modifies the effect of PAR1 through EPCR; 4) aPC/EPCR-modified PAR1 signaling decreases endothelial permeability via S1P1signaling (not shown) and production of S1P, which leads to enhancement of tight junctions; 5) in the presence of EPCR has pleotropic antiinflammatory and endothelial protective properties, including downregulation of Nuclear Factor κ-B (NFKB) and increased Angiopoetin-1 (Ang1) production. Ang1 decreases Weibel Palade body (WPB) exocytosis by occupancy of Tie2. (B) Thrombin/PAR1 signaling in a vessel with high level of sequestered malaria-IEs when there is complete loss of protein C receptors, such as in microvessels in the brain, and therefore no modification of PAR1 signaling. 2) IE sequestration is associated with loss of TM and EPCR; protein C is therefore not activated; 3) thrombin signals through PAR1 without modification by EPCR signaling; 4) unmodified PAR1 signaling inhibits S1P release with resultant loss of tight junctions, loss of endothelial barrier function, and localized vascular leak; and 5) thrombin signaling in the absence of modification by aPC/EPCR has strong proinflammatory effects, including upregulation of NFKB with increased tumor necrosis factor (TNF) and interleukin (IL)-6 production and reduction of Ang1 production, leading to increased Weibel Palade body (WPB) exocytosis with production of Von Willebrand Factor (vWF) and Ang2. Ang2 further increases WPB exocytosis by occupancy of Tie2 and also contributes to loss of endothelial barrier integrity and leak. 6) Thrombin and inflammatory cytokines cause activation of platelets, leading to the production of platelet microparticles. 7) In the absence of inhibition from aPC, thrombin triggers the production of fibrin from fibrinogen and fibrin and activated platelets coalesce to form thrombi. 8) Activated platelets adhere to vWF strings. Both thrombi and these platelet-vWF complexes impair cerebral circulation. Solid black arrows indicate stimulation of a pathway and dotted red lines indicate inhibition.
Paper: Loss of endothelial protein C receptors links coagulation and inflammation to parasite sequestration in cerebral malaria in African children. Christopher A. Moxon, et al. Blood. 2013 Aug 1;122(5):842-851. PMC3731936, Figure 5
Pathway figure: Sequestration-induced loss of protein C receptors links coagulation, inflammation, and endothelial permeability
